CGP049090
Xenopus laevis, Comparative Toxicogenomics Database, MeSH C538948

Effects on cell and tissue processes:
- CGP049090 inhibits the reaction [[CTNNB1 mRNA affects embryo development] which affects dorsal/ventral axis specification], in Embryo, Nonmammalian (PMID 14749129)
